Biosynthesis of PedA15.1, PedA15.2 in Pedobacter  lusitanus NL19

Organism: Pedobacter  lusitanus NL19 (NCBI taxon 1503925)
Biosynthetic class: ribosomal, RiPP (RiPP type Lanthipeptide; precursor peptide PedA15.1, core KNAYNMSCITGSNLSCQSAKCDPEESLDNLIFGN; precursor peptide PedA15.2, core GAHANNMSCITGSKSCPCKEAEREDYN)
Locus: JXRA01000036.1. Evidence linking the locus to the compound: Heterologous expression [doi:10.1021/acschembio.1c00106]
Annotation: completeness complete, quality medium, entry retired (validation failed).

Compounds
- PedA15.1: class Macrocyclic; structure evidence: NMR [doi:10.1021/acschembio.1c00106]
- PedA15.2: class Macrocyclic; structure evidence: MS/MS [doi:10.1021/acschembio.1c00106]

Annotated genes
- LanB (TH53_RS09765): lantibiotic dehydratase
- pedA15.1 (TH53_RS09790): PedA15.1
- pedA15.2 (TH53_RS09785): PedA15.2
- PedA15.1: precursor
- PedA15.2: precursor

References: doi:10.1021/acschembio.1c00106